Reaction: NAD+ + 2-Dehydro-3-deoxy-D-arabinonate <-> NADH + H+ + (4S)-5-Hydroxy-2,4-dioxopentanoate (SABIO-RK)